Caption: Functions of cell surface ATP synthase (ecto-F1-ATPase). The ecto-F1-ATPase is present on the plasma membrane of different cell types, possibly through a trafficking secretory pathway after the assembly in the mitochondria. Similarly, IF1 might be possibly released into the extracellular environment. Under physiological conditions, ecto-F1-ATPase only has a hydrolytic function, converting ATP in ADP. IF1 inhibits this action, whereas apoA-I stimulates it. The generated ADP can activate the P2Y1 receptor present on the plasma membrane of endothelial cells and it promotes cell survival and NO production. The extracellular ADP can also activate the P2Y13 receptor present on the plasma membrane of hepatocytes and promote HDL endocytosis; the cholesterol from HDL will eventually be removed via biliary lipid secretion. Certain studies have attributed a role in tumorigenesis to the ecto-F1-ATPase based on the possible (?) production of extracellular ATP achieved with a local inverse H+ gradient generated by the activity of an ectopic respiratory chain. The ecto-F1-ATPase has been associated with tumor angiogenesis due to its presence on endothelial cells and its inhibition by angiostatin, a protein with anti-angiogenic properties. By inhibiting the ectopic enzyme, angiostatin can reduce the amount of ATP, lower the intracellular pH, and reduce cell survival and proliferation. In tumor cells, Vγ9/Vδ2 T lymphocytes recognize ecto-F1-ATPase on the surface through their TCR, and apoA-I enhances the cellular response. The ecto-F1-ATPase interacts with MHC Class I molecules on the surface of nontumor cells via NKR and protects them from Vγ9/Vδ2 T lymphocyte recognition. Upper left inset: Apolipoprotein apoA-I could contribute to ecto-IF1 release in extracellular medium of hepatocytes. HepG2 cells (3 × 106 per condition) were stabilized 1 h in serum-free medium and then incubated 20 min at 4°C with or without A-I (0, 10, and 50 μg/mL). The presence of IF1 was then analyzed in extracellular medium (eIF1) by immunoprecipitation with anti-IF1 antibody and Western blot (). apoA-I, apolipoprotein A-I; MHC, major histocompatibility complex; NKR, natural killer receptors; TCR, T cell receptors. Color images are available online.
Paper: The Multifaceted ATPase Inhibitory Factor 1 (IF1) in Energy Metabolism Reprogramming and Mitochondrial Dysfunction: A New Player in Age-Associated Disorders?. Emilia Gore, et al. Antioxid Redox Signal.  August 2022;37(4-6):370-393. PMC9398489, F5
Pathway figure: Multifaceted ATPase Inhibitory Factor 1 (IF1) in Energy Metabolism Reprogramming and Mitochondrial Dysfunction: A New Player in Age-Associated Disorders?
